EC 2.6.1.97: archaeosine synthase (BRENDA)
Reaction: L-glutamine + 7-cyano-7-carbaguanine15 in tRNA + H2O = L-glutamate + archaeine15 in tRNA
Class: Transferases > Transferring nitrogenous groups > Transaminases
Synonyms: ARChaeosine synthase, ArcS, ATP-independent amidinotransferase, MJ1022, SSO0016, TgtA2, tRNA-guanine transglycosylase
MetaCyc pathways: archaeosine biosynthesis I

Protein in Thermococcus kodakarensis: arcS (Q5JHG7) (ArcS subunit alpha) [Yokogawa 2019]
Natural substrates and products in Thermococcus kodakarensis: L-glutamine + 7-cyano-7-carbaguanine15 in tRNA + H2O -> L-glutamate + archaeine15 in tRNA (reaction of subunit alpha) [Yokogawa 2019]
Function in Thermococcus kodakarensis: evolution (the hyperthermophilic euryarchaeon Thermococcus kodakarensis lacks an arcTGT orthologue) [Yokogawa 2019]; malfunction (recombinant expression of the arcTGT orthologue from Thermoplasma acidophilum in the hyperthermophilic euryarchaeon Thermococcus kodakarensis arcS-deletion strain and functional complementation. Less TkRaSEA is obtained from the extract containing TaArcS compared to TkArcS) [Yokogawa 2019]; metabolism (archaeosine biosynthesis pathway, overview) [Yokogawa 2019]; the archaeosine synthases from Thermococcus kodakarensis is composed of ArcS (subunit alpha) and a radical SAM enzyme TkRaSEA (q0kN-tRNA lyase, subunit beta) both forming a robust complex, but the interaction between TkRaSEA and Thermoplasma acidophilum ArcS is considerably weaker. Interaction analysis, overview [Yokogawa 2019]; physiological function (archaeosine (G+), 7-formamidino-7-deazaguanosine, is an archaea-specific modified nucleoside found at the 15th position of tRNAs. In Euryarchaeota, 7-cyano-7-deazaguanine (preQ0)-containing tRNA (q0N-tRNA), synthesized by archaeal tRNA-guanine transglycosylase (ArcTGT), is converted to G+-containing tRNA (G+-tRNA) by the paralogue of ArcTGT, ArcS. Several euryarchaeal ArcSs have lysine transfer activity to q0N-tRNA to form q0kN-tRNA, which has a preQ0 lysine adduct as a base. ArcS forms a robust complex with a radical S-adenosylmethionine (SAM) enzyme named RaSEA. The ArcS-RaSEA complex anaerobically converts q0N-tRNA to G+-tRNA in the presence of SAM and lysine via q0kN-tRNA. It is proposed that ArcS and RaSEA should be considered an archaeosine synthase alpha-subunit (lysine transferase) and beta-subunit (q0kN-tRNA lyase), respectively) [Yokogawa 2019]
Variants in Thermococcus kodakarensis: construction of an arcS orthologue (KEGG accession TK2156)-deletion strain of Thermococcus kodakarensis [Yokogawa 2019]
Cloning in Thermococcus kodakarensis: recombinant coexpression of His-tagged TaArcS and His-tagged TkRaSEA in Escherichia coli [Yokogawa 2019]
Purification in Thermococcus kodakarensis: copurification of recombinant His-tagged TaArcS and His-tagged TkRaSEA from Escherichia coli by nickel affinity chromatography [Yokogawa 2019]
Names used in Thermococcus kodakarensis: archaeosine synthase subunit alpha [Yokogawa 2019]; ArcS [Yokogawa 2019]; lysine transferase [Yokogawa 2019]; TK2156 [Yokogawa 2019]; TkArcS [Yokogawa 2019]

Protein in Methanocaldococcus jannaschii: arcS (Q58428) (gene mj1022) [Phillips 2010]
Natural substrates and products in Methanocaldococcus jannaschii: L-glutamine + 7-cyano-7-carbaguanine15 in tRNA + H2O -> L-glutamate + archaeine15 in tRNA [Phillips 2010]
Substrates and products in Methanocaldococcus jannaschii: L-glutamine + 7-cyano-7-carbaguanine15 in tRNA + H2O -> L-glutamate + archaeine15 in tRNA (preQ0-tRNASer is used as substrate) [Phillips 2010]; recombinant MjTgtA2 converts preQ0-tRNA to G+-tRNA using several nitrogen sources and to do so in an ATP-independent process. MjTgtA2 shows in vitro glutaminase activity [Phillips 2010]
Function in Methanocaldococcus jannaschii: evolution (structure-based alignments comparing arcTGT and TgtA2 reveal that TgtA2 lacks key arcTGT catalytic residues and contains an additional module. Members of the TgtA2 and arcTGT family do not perfectly co-distribute) [Phillips 2010]; malfunction (a Haloferax volcanii DELTAtgtA2 derivative demonstrates that tRNA from the mutant strain lacks G+ and instead accumulates preQ0) [Phillips 2010]; metabolism (TgtA2 is involved in archaeosine biosynthesis in vivo. Archaeosine biosynthesis is especially complex, involving the initial production of 7-cyano-7-deazaguanine (preQ0), an advanced precursor that is produced in a tRNA-independent portion of the biosynthesis, followed by its insertion into the tRNA by the enzyme tRNA-guanine transglycosylase, which replaces the target guanine base yielding preQ0-tRNA) [Phillips 2010]; presence of the 7-deazaguanosine derivative archaeosine, i.e. G+, at position 15 in tRNA is one of the diagnostic molecular characteristics of the archaea [Phillips 2010]
pH optimum in Methanocaldococcus jannaschii: 7 (glutaminase activity assay at) [Phillips 2010]
Cloning in Methanocaldococcus jannaschii: gene mj1022 [Phillips 2010]
Names used in Methanocaldococcus jannaschii: TgtA2 [Phillips 2010]; tRNA-guanine transglycosylase [Phillips 2010]

Protein in Methanosarcina acetivorans: arcS (Q8TH90) (ArcS subunit alpha) [Yokogawa 2019]
Natural substrates and products in Methanosarcina acetivorans: L-glutamine + 7-cyano-7-carbaguanine15 in tRNA + H2O -> L-glutamate + archaeine15 in tRNA (reaction of subunit alpha) [Yokogawa 2019]
Substrates and products in Methanosarcina acetivorans: L-glutamine + 7-cyano-7-carbaguanine15 in tRNA + H2O -> L-glutamate + archaeine15 in tRNA (reaction of subunit alpha. G+ is successfully synthesized in recombinant Escherichia coli cells by MaArcTGT and the MaArcS-MaRaSEA complex) [Yokogawa 2019]
Function in Methanosarcina acetivorans: metabolism (archaeosine biosynthesis pathway, overview) [Yokogawa 2019]; the archaeosine synthases from Methanosarcina acetivorans is composed of ArcS (subunit alpha) and a radical SAM enzyme TkRaSEA (q0kN-tRNA lyase, subunit beta) both forming a robust complex. The MaArcS-MaRaSEA complex formation is inducible by arabinose. Interaction analysis, overview [Yokogawa 2019]; physiological function (archaeosine (G+), 7-formamidino-7-deazaguanosine, is an archaea-specific modified nucleoside found at the 15th position of tRNAs. In Euryarchaeota, 7-cyano-7-deazaguanine (preQ0)-containing tRNA (q0N-tRNA), synthesized by archaeal tRNA-guanine transglycosylase (ArcTGT), is converted to G+-containing tRNA (G+-tRNA) by the paralogue of ArcTGT, ArcS. Several euryarchaeal ArcSs have lysine transfer activity to q0N-tRNA to form q0kN-tRNA, which has a preQ0 lysine adduct as a base. ArcS forms a robust complex with a radical S-adenosylmethionine (SAM) enzyme named RaSEA. The ArcS-RaSEA complex anaerobically converts q0N-tRNA to G+-tRNA in the presence of SAM and lysine via q0kN-tRNA. It is proposed that ArcS and RaSEA should be considered an archaeosine synthase alpha-subunit (lysine transferase) and beta-subunit (q0kN-tRNA lyase), respectively) [Yokogawa 2019]
Cloning in Methanosarcina acetivorans: recombinant coexpression of His-tagged enzyme in Escherichia coli strain ER2566 [Yokogawa 2019]
Purification in Methanosarcina acetivorans: copurification of recombinant His-tagged enzyme complex from Escherichia coli by nickel affinity chromatography [Yokogawa 2019]
Names used in Methanosarcina acetivorans: ArcS [Yokogawa 2019]; lysine transferase [Yokogawa 2019]; MA_4632 [Yokogawa 2019]; TkArcS [Yokogawa 2019]

Protein in Haloferax volcanii: gene tgtA2 [Phillips 2010]
Natural substrates and products in Haloferax volcanii: L-glutamine + 7-cyano-7-carbaguanine15 in tRNA + H2O -> L-glutamate + archaeine15 in tRNA [Phillips 2010]
Substrates and products in Haloferax volcanii: L-glutamine + 7-cyano-7-carbaguanine15 in tRNA + H2O -> L-glutamate + archaeine15 in tRNA (preQ0-tRNASer is used as substrate) [Phillips 2010]
Function in Haloferax volcanii: evolution (structure-based alignments comparing arcTGT and TgtA2 reveal that TgtA2 lacks key arcTGT catalytic residues and contains an additional module. Members of the TgtA2 and arcTGT family do not perfectly co-distribute) [Phillips 2010]; malfunction (a Haloferax volcanii DELTAtgtA2 derivative demonstrates that tRNA from the mutant strain lacks G+ and instead accumulates preQ0) [Phillips 2010]; metabolism (TgtA2 is involved in archaeosine biosynthesis in vivo. Archaeosine biosynthesis is especially complex, involving the initial production of 7-cyano-7-deazaguanine (preQ0), an advanced precursor that is produced in a tRNA-independent portion of the biosynthesis, followed by its insertion into the tRNA by the enzyme tRNA-guanine transglycosylase, which replaces the target guanine base yielding preQ0-tRNA) [Phillips 2010]; presence of the 7-deazaguanosine derivative archaeosine, i.e. G+, at position 15 in tRNA is one of the diagnostic molecular characteristics of the archaea [Phillips 2010]
Variants in Haloferax volcanii: construction of and genotype and phenotype of the DELTA tgtA2 strain VDC5203 [Phillips 2010]
Cloning in Haloferax volcanii: gene tgtA2 [Phillips 2010]
Names used in Haloferax volcanii: TgtA2 [Phillips 2010]; tRNA-guanine transglycosylase [Phillips 2010]

Protein in Thermoplasma acidophilum: arcS (Q9HJP3) (ArcS subunit alpha) [Yokogawa 2019]
Natural substrates and products in Thermoplasma acidophilum: L-glutamine + 7-cyano-7-carbaguanine15 in tRNA + H2O -> L-glutamate + archaeine15 in tRNA [Yokogawa 2019]
Function in Thermoplasma acidophilum: metabolism (archaeosine biosynthesis pathway, overview) [Yokogawa 2019]; Thermoplasma acidophilum ArcS also interacts with the q0kN-tRNA lyase TkRaSEA from Thermococcus kodakarensis, interaction analysis, overview [Yokogawa 2019]; physiological function (archaeosine (G+), 7-formamidino-7-deazaguanosine, is an archaea-specific modified nucleoside found at the 15th position of tRNAs. In Euryarchaeota, 7-cyano-7-deazaguanine (preQ0)-containing tRNA (q0N-tRNA), synthesized by archaeal tRNA-guanine transglycosylase (ArcTGT), is converted to G+-containing tRNA (G+-tRNA) by the paralogue of ArcTGT, ArcS. Several euryarchaeal ArcSs have lysine transfer activity to q0N-tRNA to form q0kN-tRNA, which has a preQ0 lysine adduct as a base. ArcS forms a robust complex with a radical S-adenosylmethionine (SAM) enzyme named RaSEA. The ArcS-RaSEA complex anaerobically converts q0N-tRNA to G+-tRNA in the presence of SAM and lysine via q0kN-tRNA. It is proposed that ArcS and RaSEA should be considered an archaeosine synthase alpha-subunit (lysine transferase) and beta-subunit (q0kN-tRNA lyase), respectively) [Yokogawa 2019]
Cloning in Thermoplasma acidophilum: gene arcS, recombinant expression of enzyme ArcS in an arcS orthologue (KEGG accession TK2156)-deletion strain of Thermococcus kodakarensis and functional complementation [Yokogawa 2019]
Names used in Thermoplasma acidophilum: archaeosine synthase subunit alpha [Yokogawa 2019]; ArcS [Yokogawa 2019]; Ta0924 [Yokogawa 2019]; TaArcS [Yokogawa 2019]

Protein in Sulfurisphaera tokodaii: gene arcS [Phillips 2012]
Natural substrates and products in Sulfurisphaera tokodaii: L-glutamine + 7-cyano-7-carbaguanine15 in tRNA + H2O -> L-glutamate + archaeine15 in tRNA (product: i.e. G+, whcih is found only in Archaea at position 15 in the dihydrouridine loop, i.e. D-loop) [Phillips 2012]
Substrates and products in Sulfurisphaera tokodaii: L-glutamine + 7-cyano-7-carbaguanine15 in tRNA + H2O -> L-glutamate + archaeine15 in tRNA (i.e. preQ0-tRNA) [Phillips 2012]
Function in Sulfurisphaera tokodaii: evolution (specific Archaea such as Sulfolobus tokodaii have retained ArcS in addition to GAT-QueC, overview) [Phillips 2012]; metabolism (GAT-QueC also catalyzes biosynthesis of G+-tRNA, pathways, overview) [Phillips 2012]; physiological function (ArcS catalyzes the final step in the G+ pathway, the conversion of preQ0-tRNA to G+-tRNA, in Euryarchaeota) [Phillips 2012]
Names used in Sulfurisphaera tokodaii: ARChaeosine synthase [Phillips 2012]; ArcS [Phillips 2012]; ATP-independent amidinotransferase [Phillips 2012]

Protein in Pyrobaculum calidifontis: queF-L (A3MSP1) [Mei 2017]
Natural substrates and products in Pyrobaculum calidifontis: L-glutamine + 7-cyano-7-carbaguanine15 in tRNA + H2O -> L-glutamate + archaeine15 in tRNA [Mei 2017]
Function in Pyrobaculum calidifontis: metabolism (the enzyme is responsible for the final step in the biosynthesis of archaeosine in the D-loop of tRNA) [Mei 2017]
Subunits in Pyrobaculum calidifontis: homodecamer [Mei 2017]
Crystal structure in Pyrobaculum calidifontis: apoenzyme and enzyme in complex with preQ0, hanging drop vapor diffusion method, using 17-19% (w/v) PEG3350, 0.15 M potassium thiocyanate, and 0.05% (w/v) sodium azide [Mei 2017]
Cloning in Pyrobaculum calidifontis: expressed in Escherichia coli BL21(DE3) cells [Mei 2017]
Purification in Pyrobaculum calidifontis: Ni2+-NTA resin column chromatography, and Superdex 200 gel filtration [Mei 2017]
Names used in Pyrobaculum calidifontis: QueF-L [Mei 2017]; QueF-like [Mei 2017]

Protein in Euryarchaeota: overview, gene arcS [Phillips 2012]
Natural substrates and products in Euryarchaeota: L-glutamine + 7-cyano-7-carbaguanine15 in tRNA + H2O -> L-glutamate + archaeine15 in tRNA (product: i.e. G+, which is found only in Archaea at position 15 in the dihydrouridine loop, i.e. D-loop) [Phillips 2012]
Substrates and products in Euryarchaeota: L-glutamine + 7-cyano-7-carbaguanine15 in tRNA + H2O -> L-glutamate + archaeine15 in tRNA (i.e. preQ0-tRNA) [Phillips 2012]
Function in Euryarchaeota: G+ can be tolerated in Escherichia coli at position 34 in normally Q-containing tRNA when recombinant GAT-QueC and QueF are introduced [Phillips 2012]; physiological function (ArcS catalyzes the final step in the G+ pathway, the conversion of preQ0-tRNA to G+-tRNA, in Euryarchaeota) [Phillips 2012]
Names used in Euryarchaeota: ARChaeosine synthase [Phillips 2012]; ArcS [Phillips 2012]; ATP-independent amidinotransferase [Phillips 2012]

Protein in Saccharolobus solfataricus: queC (Q981C9) [Phillips 2012]
Substrates and products in Saccharolobus solfataricus: in the Escherichia coli K12 MG1655 strain, the queF and queC are deleted (DELTAque/DELTAqueF), and the resulting deletion strain is transformed with an expression plasmid containing GAT-queC from Ssulfolobus solfataricus (SSO0016) cloned behind a PBAD promoter. Peaks corresponding to 7-amidino-7-deazaguanosine (archaeosine) and 7-cyano-7-deazaguanine nucleoside are detected in tRNA extracted from the strain expressing SSO0016 [Phillips 2012]
Cloning in Saccharolobus solfataricus: in the Escherichia coli K12 MG1655 strain, the queF and queC are deleted (DELTAque/DELTAqueF), and the resulted deletion strain is transformed with an expression plasmid containing GAT-queC from S. solfataricus (SSO0016) cloned behind a PBAD promoter [Phillips 2012]
Names used in Saccharolobus solfataricus: SSO0016 (locus name) [Phillips 2012]

Protein in Methanocaldococcus jannaschii DSM 2661: arcS (Q58428) (gene mj1022) [Phillips 2010]
Natural substrates and products in Methanocaldococcus jannaschii DSM 2661: L-glutamine + 7-cyano-7-carbaguanine15 in tRNA + H2O -> L-glutamate + archaeine15 in tRNA [Phillips 2010]
Substrates and products in Methanocaldococcus jannaschii DSM 2661: L-glutamine + 7-cyano-7-carbaguanine15 in tRNA + H2O -> L-glutamate + archaeine15 in tRNA (preQ0-tRNASer is used as substrate) [Phillips 2010]; recombinant MjTgtA2 converts preQ0-tRNA to G+-tRNA using several nitrogen sources and to do so in an ATP-independent process. MjTgtA2 shows in vitro glutaminase activity [Phillips 2010]

Protein in Haloferax volcanii H26: gene tgtA2 [Phillips 2010]
Natural substrates and products in Haloferax volcanii H26: L-glutamine + 7-cyano-7-carbaguanine15 in tRNA + H2O -> L-glutamate + archaeine15 in tRNA [Phillips 2010]
Substrates and products in Haloferax volcanii H26: L-glutamine + 7-cyano-7-carbaguanine15 in tRNA + H2O -> L-glutamate + archaeine15 in tRNA (preQ0-tRNASer is used as substrate) [Phillips 2010]

Protein in Methanosarcina acetivorans ATCC 35395 / Methanosarcina acetivorans DSM 2834 / Methanosarcina acetivorans JCM 12185: arcS (Q8TH90) (ArcS subunit alpha) [Yokogawa 2019]
Natural substrates and products in Methanosarcina acetivorans ATCC 35395 / Methanosarcina acetivorans DSM 2834 / Methanosarcina acetivorans JCM 12185: L-glutamine + 7-cyano-7-carbaguanine15 in tRNA + H2O -> L-glutamate + archaeine15 in tRNA (reaction of subunit alpha) [Yokogawa 2019]
Substrates and products in Methanosarcina acetivorans ATCC 35395 / Methanosarcina acetivorans DSM 2834 / Methanosarcina acetivorans JCM 12185: L-glutamine + 7-cyano-7-carbaguanine15 in tRNA + H2O -> L-glutamate + archaeine15 in tRNA (reaction of subunit alpha. G+ is successfully synthesized in recombinant Escherichia coli cells by MaArcTGT and the MaArcS-MaRaSEA complex) [Yokogawa 2019]

Protein in Saccharolobus solfataricus P2: queC (Q981C9) [Phillips 2012]
Substrates and products in Saccharolobus solfataricus P2: in the Escherichia coli K12 MG1655 strain, the queF and queC are deleted (DELTAque/DELTAqueF), and the resulting deletion strain is transformed with an expression plasmid containing GAT-queC from Ssulfolobus solfataricus (SSO0016) cloned behind a PBAD promoter. Peaks corresponding to 7-amidino-7-deazaguanosine (archaeosine) and 7-cyano-7-deazaguanine nucleoside are detected in tRNA extracted from the strain expressing SSO0016 [Phillips 2012]

Protein in Thermococcus kodakarensis ATCC BAA-918 / Thermococcus kodakarensis JCM 12380: arcS (Q5JHG7) (ArcS subunit alpha) [Yokogawa 2019]
Natural substrates and products in Thermococcus kodakarensis ATCC BAA-918 / Thermococcus kodakarensis JCM 12380: L-glutamine + 7-cyano-7-carbaguanine15 in tRNA + H2O -> L-glutamate + archaeine15 in tRNA (reaction of subunit alpha) [Yokogawa 2019]

Protein in Thermoplasma acidophilum AMRC-C165 / Thermoplasma acidophilum ATCC 25905 / Thermoplasma acidophilum JCM 9062 / Thermoplasma acidophilum NBRC 15155: arcS (Q9HJP3) (ArcS subunit alpha) [Yokogawa 2019]
Natural substrates and products in Thermoplasma acidophilum AMRC-C165 / Thermoplasma acidophilum ATCC 25905 / Thermoplasma acidophilum JCM 9062 / Thermoplasma acidophilum NBRC 15155: L-glutamine + 7-cyano-7-carbaguanine15 in tRNA + H2O -> L-glutamate + archaeine15 in tRNA [Yokogawa 2019]

Protein in Pyrobaculum calidifontis VA1: queF-L (A3MSP1) [Mei 2017]
Natural substrates and products in Pyrobaculum calidifontis VA1: L-glutamine + 7-cyano-7-carbaguanine15 in tRNA + H2O -> L-glutamate + archaeine15 in tRNA [Mei 2017]

Protein in no activity in Pyrobaculum calidifontis: strain JCM 11548 [Phillips 2012]

Protein in no activity in Pyrobaculum islandicum / no activity in Sulfolobus acidocaldarius: studied in [Phillips 2012]

References:
[Phillips 2012] Phillips, G.; Swairjo, M.A.; Gaston, K.W.; Bailly, M.; Limbach, P.A.; Iwata-Reuyl, D.; de Crecy-Lagard, V. Diversity of archaeosine synthesis in crenarchaeota (2012), ACS Chem. Biol., 7, 300-305.
[Phillips 2010] Phillips, G.; Chikwana, V.; Maxwell, A.; El-Yacoubi, B.; Swairjo, M.; Iwata-Reuyl, D.; De Crecy-Lagard, V. Discovery and characterization of an amidinotransferase involved in the modification of archaeal tRNA (2010), J. Biol. Chem., 285, 12706-12713.
[Yokogawa 2019] Yokogawa, T.; Nomura, Y.; Yasuda, A.; Ogino, H.; Hiura, K.; Nakada, S.; Oka, N.; Ando, K.; Kawamura, T.; Hirata, A.; Hori, H.; Ohno, S. Identification of a radical SAM enzyme involved in the synthesis of archaeosine (2019), Nat. Chem. Biol., 15, 1148-1155 .
[Mei 2017] Mei, X.; Alvarez, J.; Bon Ramos, A.; Samanta, U.; Iwata-Reuyl, D.; Swairjo, M. Crystal structure of the archaeosine synthase QueF-like -Insights into amidino transfer and tRNA recognition by the tunnel fold (2017), Proteins Struct. Funct. Bioinform., 85, 103-116 .